ZNF165: innate immunity interactions
Curated in InnateDB. Organism: Homo sapiens.

CCDC130 interacts with ZNF165 (physical association). pull down, T cell, embryonic kidney cell line, PMID 16189514; affinity chromatography technology, PMID 16189514
DVL2 interacts with ZNF165 (physical association). pull down, T cell, embryonic kidney cell line, PMID 16189514; affinity chromatography technology, PMID 16189514
ZNF165 interacts with EWSR1 (physical association). pull down, epithelial cell, embryonic kidney cell line, PMID 16189514; affinity chromatography technology, PMID 16189514